Drosophila melanogaster Acetyl-CoA-Carboxylase Sustains a Fatty Acid–Dependent Remote Signal to Waterproof the Respiratory System
Drosophila melanogaster Acetyl-CoA-Carboxylase Sustains a Fatty Acid–Dependent Remote Signal to Waterproof the Respiratory System. Jean-Philippe Parvy, et al. PLoS Genet. 2012 Aug;8(8):e1002925. PMC3431307, F7

The default of VLCFA synthesis within the oenocytes provokes the failure to transfer lipids through the spiracular ducts from the spiracular gland to the spiracular opening. The gene products identified to be involved in this metabolic pathway within the oenocytes are indicated (oval forms surrounded in black). The signal running from the oenocytes to the spiracles is yet unidentified.

Text mining of the figure suggests these Homo sapiens genes: ACACA, ACACB, TECR
